EIF3B: pathway-derived functional interactions
Reactome functional interaction network. Organism: Homo sapiens.

EIF3B is acted on by [activation, shared input] EIF5.
EIF3B is functionally linked, without direction, to [same complex, shared input] EIF1AX, EIF2S1, EIF2S2, EIF2S3, EIF4A1, EIF4A2, EIF4B, EIF4E, EIF4G1, EIF4H, FAU, PABPC1, RPL13A, RPS10, RPS11, RPS12, RPS13, RPS14, RPS15, RPS15A, RPS16, RPS17, RPS18, RPS19, RPS2, RPS20, RPS21, RPS23, RPS24, RPS25, RPS26, RPS27, RPS27A, RPS28, RPS29, RPS3, RPS3A, RPS4X, RPS4Y1, RPS5, RPS6, RPS7, RPS8, RPS9, RPSA.
EIF3B is functionally linked, without direction, to [same complex] EIF3A, EIF3C, EIF3D, EIF3E, EIF3F, EIF3G, EIF3H, EIF3I, EIF3J, EIF3K, EIF3L, EIF3M.